all-trans-beta-carotene:O2 oxidoreductase (9',10'-cleaving)
KEGG reaction R10559

[Equation]
beta-Carotene + Oxygen <=> all-trans-10'-Apo-beta-carotenal + beta-Ionone

[Compounds]
* Oxygen (C00007, O2)
* beta-Carotene (C02094, C40H56)
* beta-Ionone (C12287, C13H20O)
* all-trans-10'-Apo-beta-carotenal (C20695, C27H36O)

[Substrate-product pairs]
* beta-Carotene / all-trans-10'-Apo-beta-carotenal (RC01329)
* beta-Carotene / beta-Ionone (RC01330)

[Enzymes]
* carotenoid-9',10'-cleaving dioxygenase (EC 1.13.11.71)

[Cross-references]
* RHEA: 26392
